Fenspiride
KEGG drug group DG01059

## Members
- D07949  Fenspiride (INN)
- D04163  Fenspiride hydrochloride (USAN)

## Comment
- ATC code: R03BX01 R03DX03
